CDC26: pathway-derived functional interactions
Reactome functional interaction network. Organism: Homo sapiens.

- CDC26 acts on [catalysis, inhibition, same complex, shared input] CDK2.
- CDC26 acts on [catalysis, same complex, shared input] RPS27A, UBA52, UBB, UBC.
- CDC26 acts on [catalysis] CDC6, CDT1, GMNN.
- CDC26 acts on and is acted on by [catalysis, same complex, shared input] ANAPC1, ANAPC10, ANAPC11, ANAPC15, ANAPC16, ANAPC2, ANAPC4, ANAPC5, ANAPC7, BUB1B, BUB3, CDC16, CDC20, CDC23, CDC27, CDK1, MAD2L1, UBE2C, UBE2D1, UBE2E1, UBE2S.
- CDC26 acts on and is inhibited (-) by [activation, inhibition, same complex, shared input] EHMT1, EHMT2.
- CDC26 acts on and is inhibited (-) by [activation, inhibition] VENTX.
- CDC26 is acted on by [catalysis, same complex, shared input] CCNB1, PLK1.
- CDC26 is acted on by [catalysis] ADRM1, PSMA1, PSMA2, PSMA3, PSMA4, PSMA5, PSMA6, PSMA7, PSMB1, PSMB2, PSMB3, PSMB4, PSMB5, PSMB6, PSMB7, PSMC1, PSMC2, PSMC3, PSMC4, PSMC5, PSMC6, PSMD1, PSMD11, PSMD12, PSMD13, PSMD14, PSMD2, PSMD3, PSMD6, PSMD7, PSMD8, SEM1.
- CDC26 is functionally linked, without direction, to [same complex, shared input] AURKA, AURKB, FZR1, NEK2, PTTG1, RB1, SKP2.
- CDC26 is functionally linked, without direction, to [same complex] ANAPC13.
- CDC26 is functionally linked, without direction, to [same reaction] CEBPB, NFKB1, RELA.
- CDC26 is inhibited by (-) [inhibition] CDKN1A, CDKN1B.